Targeting lysosome-associated signaling pathways for cancer therapy
Lysosome-centered nanomedicine for cancer therapy: mechanisms, materials, and modalities. Rongwei Xu, et al. J Nanobiotechnology. 2026;24(NA). PMC13200477, F3

Targeting lysosome-associated signaling pathways for cancer therapy. The lysosome functions as a critical signaling hub, which can be therapeutically modulated by nanomaterials to disrupt key oncogenic pathways. This figure illustrates three distinct targeting strategies: (A) Nanoscale inhibitors (e.g., [2Fe–2 S]CO₆) deplete intralysosomal arginine to block SLC38A9 sensing and mTORC1 recruitment, suppressing tumor growth. (B) Programmable DNA nanostructures coated with specific peptides (decalysine or aurein) precisely regulate lysosomal pH—promoting acidification for metabolic remodeling or alkalization for STING pathway activation. (C) Lipid nanoparticles deliver chimeric proteins that hijack the chaperone-mediated autophagy (CMA) pathway to recruit and degrade oncogenic transcription factors like STAT3. Collectively, these approaches demonstrate how engineered nanomaterials can precisely intercept, modulate, or exploit lysosomal signaling nodes to achieve targeted anticancer effects

Candidate Homo sapiens genes, from OCR of the figure and alias matching: MTOR, RPTOR, SLC38A9, ATP8A2, MTPN, STING1, STAT3, CALM1, CALM2, CALM3, KRIT1, CAMKMT
